Organism: Homo sapiens

Regulation collected from pathway and interaction resources:
AR (Androgen receptor) regulates transcription of [this gene product] [HTRIdb; PMID 20610535]
Small molecules without a cited paper, each acts on [this gene product]: 20279, 3385, 60750 [CancerDrugsDB]
Binding partners, no direction known: NTAQ1 [HuRI, IntAct; PMID 25416956, 31515488, 32296183]

Intercellular roles and location: intracellular, receptor

Target: NT5C1A
Identifier: Q9BXI3
Protein name: Cytosolic 5'-nucleotidase 1A